Organism: Saccharomyces cerevisiae (strain AWRI1631) (Baker's yeast)

Sub-pathway: protein N(6)-(lipoyl)lysine from octanoyl-[acyl-carrier-protein]
Step 2 of 2: Lipoyl synthase, mitochondrial, gene LIP5, UniProt B5VS81, EC 2.8.1.8
  [[Fe-S] cluster scaffold protein carrying a second [4Fe-4S](2+) cluster] + N(6)-octanoyl-L-lysyl-[protein] + 2 oxidized [2Fe-2S]-[ferredoxin] + 2 S-adenosyl-L-methionine + 4 H(+) = [[Fe-S] cluster scaffold protein] + N(6)-[(R)-dihydrolipoyl]-L-lysyl-[protein] + 4 Fe(3+) + 2 hydrogen sulfide + 2 5'-deoxyadenosine + 2 L-methionine + 2 reduced [2Fe-2S]-[ferredoxin] [RHEA:16585]
  Cofactors: [4Fe-4S] cluster
  Location: Mitochondrion
  Function: Catalyzes the radical-mediated insertion of two sulfur atoms into the C-6 and C-8 positions of the octanoyl moiety bound to the lipoyl domains of lipoate-dependent enzymes, thereby converting the octanoylated domains into lipoylated derivatives.
  Evidence for the pathway: by sequence model

Pathway: protein lipoylation via endogenous pathway (protein modification) in Saccharomyces cerevisiae (strain AWRI1631) (Baker's yeast).
